Reaction: 4-methyl-2-oxopentanoate:NAD+ oxidoreductase (CoA-mehtylpropanoylating)
KEGG reaction R01651

[Equation]
4-Methyl-2-oxopentanoate + CoA + NAD+ <=> 3-Methylbutanoyl-CoA + CO2 + NADH + H+

[Compounds]
- NAD+ (C00003, C21H28N7O14P2)
- NADH (C00004, C21H29N7O14P2)
- CoA (C00010, C21H36N7O16P3S)
- CO2 (C00011, CO2)
- H+ (C00080, H)
- 4-Methyl-2-oxopentanoate (C00233, C6H10O3)
- 3-Methylbutanoyl-CoA (C02939, C26H44N7O17P3S)

[Substrate-product pairs]
- NAD+ / NADH (RC00001)
- CoA / 3-Methylbutanoyl-CoA (RC00004)
- 4-Methyl-2-oxopentanoate / 3-Methylbutanoyl-CoA (RC02833)

[Pathways]
- 2-Oxocarboxylic acid metabolism (map01210)

[Enzymes]
- branched-chain alpha-keto acid dehydrogenase system (EC 1.2.1.25)

[Orthologs]
- 2-oxoisovalerate dehydrogenase E1 component subunit alpha (BCKDHA, bkdA1, K00166): human BCKDHA; Arabidopsis AT1G21400, AT5G09300, AT5G34780
- 2-oxoisovalerate dehydrogenase E1 component subunit beta (BCKDHB, bkdA2, K00167): human BCKDHB; Arabidopsis BCDH_BETA1, DIN4
- dihydrolipoyl dehydrogenase (DLD, lpd, K00382): human DLD; budding yeast LPD1; Arabidopsis mtLPD1, LPD1, mtLPD2, AT4G16155; E. coli lpd
- 2-oxoisovalerate dehydrogenase E2 component (dihydrolipoyl transacylase) (DBT, bkdB, K09699): human DBT; Arabidopsis BCE2
- 2-oxoisovalerate dehydrogenase E1 component (bkdA, K11381)

[Comment]
- multienzyme system: ec 1.2.4.4, ec 2.3.1.168 and ec 1.8.1.4
- multi-step reaction (see R01702+R04097+R07618)

[Cross-references]
- RHEA: 25180
